MNXR135586: reaction in the MetaNetX namespace

Reaction: H2 + demethylspheroidene = 1-hydroxy-all-trans-1,2-dihydro-neurosporene
Mass and charge balanced.
Compounds:
- H2 (MNXM1108018; chebi:18276), H2, charge 0, SMILES [H][H]
- demethylspheroidene (MNXM1371488; chebi:62505), C40H58O, charge 0, SMILES CC(C)=CCC/C(C)=C/CC/C(C)=C/C=C/C(C)=C/C=C/C=C(C)/C=C/C=C(C)/C=C/C=C(C)/C=C/CC(C)(C)O
- 1-hydroxy-all-trans-1,2-dihydro-neurosporene (MNXM1364474; chebi:138077), C40H60O, charge 0, SMILES CC(C)=CCC/C(C)=C/CC/C(C)=C/C=C/C(C)=C/C=C/C=C(C)/C=C/C=C(C)/C=C/C=C(\C)CCCC(C)(C)O
EC numbers: 1.14.99.-

The same reaction in each source database:
- ModelSEED rxn07365: Chloroxanthin = H2 + Demethylspheroidene
